ammonia assimilation cycle III

Organisms with evidence: Saccharomyces cerevisiae, Hominimerdicola alba 8, Arabidopsis thaliana, Escherichia coli K-12, Neurospora crassa, Synechococcus elongatus PCC 7942 = FACHB-805, Homo sapiens, Solanum lycopersicum, Escherichia coli str. K-12 substr. MG1655, Rattus norvegicus, Escherichia coli B str. REL606
Source: MetaCyc

Identifier: AMMASSIM-PWY
Synonyms: ammonia assimilation III; GS/GOGAT pathway
Pathway class: Ammonia Assimilation
Part of: L-glutamate and L-glutamine biosynthesis
Expected taxonomic range: Fungi; Bacteria

Steps:
1. ammonium + L-glutamate + ATP => H+ + L-glutamine + ADP + phosphate (EC 6.3.1.2; GLUTAMINESYN-RXN)
   enzyme: glutamine synthetase [Saccharomyces cerevisiae], encoded by GLN1 (YPR035W)
   enzyme: glutamine synthetase [Ruminococcus albus], encoded by gluN (Q4ZH57); cofactors: Mg2+
   enzyme: glutamine synthetase [Arabidopsis thaliana], encoded by GLN1;4 (At5g16570), GLN1;1, GLN1;2, GLN1;3
   enzyme: glutamine synthetase [Escherichia coli], encoded by glnA (b3870); cofactors: Mn2+; inhibited by D,L-cyclohexanephosphinothricin (competitive), L-histidine, L-phosphinothricin (competitive), L-serine, glycine, L-alanine (competitive), 2-amino-3-(phosphomethylphosphinyl)propanoate, D-glucosamine 6-phosphate, D,L- γ-hydroxyphosphinothricin (competitive), CTP, AMP, γ-methylphosphinothricin (competitive), L-methionine-D,L-sulphoximine (competitive), L-tryptophan, carbamoyl phosphate, D,L-α-methylphosphinothricin (competitive)
   enzyme: glutamine synthetase, gene not recorded
   enzyme: glutamine synthetase [Arabidopsis thaliana], encoded by GLN2 (At5g35630); located in chloroplast, mitochondrion
   enzyme: glutamine synthetase [Neurospora crassa], encoded by gln-1 (B11H7.090)
   enzyme: L-glutamine synthetase [Synechococcus elongatus], encoded by glnT (Q31KU3)
   enzyme: glutamine synthetase [Homo sapiens], encoded by GLUL (P15104); cofactors: Mg2+
   enzyme: cytosolic glutamine synthetase, gene not recorded
   enzyme: glutamine synthetase [Synechococcus elongatus], encoded by glnN (Q31RW8), glnA (O50210)
   enzyme: glutamine synthetase [Solanum lycopersicum], encoded by GS1
   enzyme: glutamine synthetase [Escherichia coli], encoded by glnA
   follows step 3
2. L-glutamine + H2O => L-glutamate + ammonia + H+ (EC 3.5.1.38, 3.5.1.2; GLUTAMIN-RXN)
   enzyme: glutaminase [Escherichia coli], encoded by glsA (b0485); inhibited by Mn2+, phosphate, Mg2+, ampicillin (competitive)
   enzyme: glutaminase [Escherichia coli], encoded by glsB (b1524); inhibited by Mn2+, Mg2+, phosphate
   enzyme: glutaminase [Escherichia coli], encoded by asnB (b0674); located in cytosol
   enzyme: glutaminase B, gene not recorded (protein glutaminase B monomer); activated by Ca2+, boric acid, Mg2+, Mn2+, L-glutamate (allosteric), diphosphate, triphosphate, AMP; inhibited by adenosine tetraphosphate, NADPH, L-glutamate (competitive), ADP, ATP, NADP+, boric acid, NADH, NAD+
   enzyme: glutaminase [Rattus norvegicus], encoded by Gls2 (P28492); activated by ammonium
   enzyme: glutaminase, gene not recorded (protein glutaminase A monomer); inhibited by p-hydroxymercuribenzoate, Ag+, N5-methyl-L-glutamine (competitive), Cu2+, Pb2+, Hg2+, L-glutamate (competitive), 6-diazo-5-oxo-L-norleucine (irreversible), γ-glutamyl-ethylamide (competitive)
   enzyme: glutaminase [Homo sapiens], encoded by GLS; located in mitochondrion
   enzyme: glutaminase [Escherichia coli B str. REL606], encoded by ybaS, yneH
   enzyme: glutaminase [Saccharomyces cerevisiae], encoded by SNZ1 (YMR096W), SNO1 (YMR095C)
3. ammonia + 2-oxoglutarate + NADPH + 2 H+ => L-glutamate + NADP+ + H2O (RXN-20084)
   enzyme: glutamate synthase [Saccharomyces cerevisiae], encoded by GLT1 (YDL171C)

Genes (23): GLN1, gluN, GLN1;4, glnA, GLN2, gln-1, glnT, GLUL, glnN, GLN1;1, GLN1;2, GLN1;3, GS1, glsA, glsB, asnB, Gls2, GLS, ybaS, yneH, SNZ1, SNO1, GLT1
